N-(2-(2-methoxy-6H-dipyrido(2,3-a-3,2-e)pyrrolizin-11-yl)ethyl)-2-furamide
Mus musculus, Comparative Toxicogenomics Database, MeSH C550454

Effects on cell and tissue processes:
- N-(2-(2-methoxy-6H-dipyrido(2,3-a-3,2-e)pyrrolizin-11-yl)ethyl)-2-furamide affects the reaction [Paraquat results in increased cell death], in Breast, Epithelial Cells, Cell Line (PMID 22289031)
- NQO2 protein affects the reaction [N-(2-(2-methoxy-6H-dipyrido(2,3-a-3,2-e)pyrrolizin-11-yl)ethyl)-2-furamide affects the reaction [Paraquat results in increased cell death]], in Breast, Epithelial Cells, Cell Line (PMID 22289031)
